One subsystem of Ankrah2021 - Genome scale metabolic model of Drosophila gut microbe Acetobacter fabarum (BioModels MODEL2002040002), a genome-scale metabolic model of Acetobacter fabarum: 4 reactions and 3 genes.

1. Adenylosuccinate synthase, EC 6.3.4.4
   L-Aspartate + GTP + IMP → N6-(1,2-Dicarboxyethyl)-AMP + GDP + 2 H+ + Phosphate  (cytoplasm)
   Genes: HK20_03205

2. Adenylsuccinate lyase, EC 4.3.2.2
   N6-(1,2-Dicarboxyethyl)-AMP ⇌ AMP + Fumarate  (cytoplasm)
   Genes: HK20_01510

3. Adenylate kinase, EC 2.7.4.3
   AMP + ATP ⇌ 2 ADP  (cytoplasm)
   Genes: HK20_08515

4. Adenylate kinase (Inorganic triphosphate), EC 2.7.4.3
   AMP + Inorganic triphosphate ⇌ ADP + Diphosphate  (cytoplasm)
   Genes: HK20_08515

Subsystem: Purine metabolism (Adenosine ribonucleotide biosynthesis)